Possible Homo sapiens genes, matched automatically to the figure's text: EGF, SRC, STAT3, EGFR
Possible Mus musculus genes, matched automatically to the figure's text: ci, Egf, Src, Stat3, Egfr, ras

Caption: Schematic outline of crosstalk among TMEM16A, EGFR, and PD-L1 in cancer cells. TMEM16A and EGFR interlock and work as a functional complex. The downstream pathway of EGFR in relation to TMEM16A: JAK/STAT, NF-κB, and PI3K/AKT pathways function in the proliferation of cancer cells. As illustrated, the auto-phosphorylation of PI3K leads to the activation of AKT. Downstream of TMEM16A, Ca2 + -mediated activation of CAMK pathway also activates AKT and subsequently activates NF-κB pathway. In HPV infected cells, E7 protein degradates phospho-Rb, activates NF-κB pathway. Moreover, STING-TBK1-NF-κB pathway mediates immunoregulation in HPV + cancer. Both pathways, then, collaborate to NF-κB pathway. E7 protein also affected CpG island methylation, and this positively correlates with TMEM16A expression on cell epithelia. Moreover, EGF promotes TMEM16A expression in breast cancer cells through the EGFR-STAT3 pathway. STAT3 signaling in HNSCC also plays an important role in PD-L1 upregulation. The heterodimer p65/p50 is released and migrates to the nucleus where it undergoes a series of posttranslational modifications including phosphorylation, acetylation, and methylation and binds to specific κB sites and activates NF-κB target genes. In cancer cells, NF-κB activation directly induces expression of the COPS5 gene encoding CSN5, which deubiquitinates and stabilizes PD-L1 protein, suggested increase of TMEM16A-mediated PD-L1 expression may indirectly increase the effect of anti-PD-L1 inhibition, and TMEM16A-mediated driven EGFR pathway may also increase the effect of anti-EGFR inhibitor. Combination therapy using TMEM16A and PD-L1 inhibitors may be a promising strategy to improve the survival rate of head and neck cancer patients especially when tumor gains resistance to anti-EGFR inhibitor treatment. Inhibitory/negative signals are indicated with inhibitory red arrows; Stimulatory/positive signals are indicated with green arrows
Paper: TMEM16A as a potential treatment target for head and neck cancer. Kohei Okuyama, et al. J Exp Clin Cancer Res. 2022;41:196. PMC9172006, F3
Pathway figure: TMEM16A as a potential treatment target for head and neck cancer
